Ortho Evra
Homo sapiens, Comparative Toxicogenomics Database, MeSH C511292

Ortho Evra results in increased expression of protein:
- CRP, SERPINA6, SERPINA7, SHBG (PMID 16982228)
